# EID2B (EP300 interacting inhibitor of differentiation 2B)

Organism: Homo sapiens
Source: CollecTRI
Content: signed transcription factor to target gene interactions collected from curated and text-mined resources

Repressed targets (1):
- MYOD1 (myogenic differentiation 1): GOA; PMID 15970276
